Biosynthetic pathway of 6MSA and bostrycoidin
First-class – biosynthesis of 6-MSA and bostrycoidin type I polyketides in Yarrowia lipolytica
. Mihaela Bejenari, et al. Front Fungal Biol. 2024;5(NA). PMC10995274, F1

Biosynthetic pathway of 6MSA and bostrycoidin. (A) 6MSA is synthesized by the PKS 6-MSA synthase (6-MSAS) from one acetyl-CoA and three malonyl-CoA units. (B) Bostrycoidin is synthesized from one acetyl-CoA and six malonyl-CoA units. The PKS FSR1 assembles the units into 6-O-demethylfusarubinaldehyde, and following the release of this intermediary product, incorporation of ammonia (non-enzymatically), oxygenation, and o-methylation by FSR3 and FSR2, respectively, yield bostrycoidin. Domain names: SAT, starter acyl transferase; KS, ketosynthase; AT, acyl transferase; PT, product template; ACP, acyl-carrier protein; TH, thioesterase; KR, ketoreductase; R, reduction domain for product release
